Organism: Homo sapiens
Source: CollecTRI
Content: signed transcription factor to target gene interactions collected from curated and text-mined resources

Repressed targets (1):
- RBP3 (retinol binding protein 3): ExTRI, GOA, SIGNOR, TRRUST; PMID 11278819, 12409453

Targets with no sign in the literature, counted as activated by default (1):
- GRB10 (growth factor receptor bound protein 10): ExTRI; PMID 11278819, 12409453

Transcription factor: ZNF239 (zinc finger protein 239)
